4-Hydroxy-3-methoxyphenyl-beta-hydroxypropanoyl-CoA
KEGG compound C07303
Also called: 4-Hydroxy-3-methoxyphenyl-beta-hydroxypropionyl-CoA; 3-Hydroxy-3-(4-hydroxy-3-methoxyphenyl)propionyl-CoA; 3-Hydroxy-3-(4-hydroxy-3-methoxyphenyl)propanoyl-CoA

## Properties
  Formula: C31H46N7O20P3S
  Exact mass: 961.1731
  Mol weight: 961.72

## Reactions
  Feruloyl-CoA + H2O <=> 4-Hydroxy-3-methoxyphenyl-beta-hydroxypropanoyl-CoA (R05772, EC 4.1.2.61)
  4-Hydroxy-3-methoxyphenyl-beta-hydroxypropanoyl-CoA <=> 4-Hydroxy-3-methoxy-benzaldehyde + Acetyl-CoA (R05773, EC 4.1.2.61)

## Pathways
  Aminobenzoate degradation (map00627)
  Biosynthesis of various alkaloids (map00996)
  Metabolic pathways (map01100)
  Biosynthesis of secondary metabolites (map01110)
  Microbial metabolism in diverse environments (map01120)

## Cross-references
  PubChem: 9511
  ChEBI: 17068
  J-GLOBAL: J2.765.022H
